MNXR204312: reaction in the MetaNetX namespace

Reaction: 6H-Dipyrido[3,2-b:2',3'-e][1,4]diazepin-6-one, 11-ethyl-5,11-dihydro-5-methyl-8-[2-[(1-oxido-4-quinolinyl)oxy]ethyl]- [side 1] = 6H-Dipyrido[3,2-b:2',3'-e][1,4]diazepin-6-one, 11-ethyl-5,11-dihydro-5-methyl-8-[2-[(1-oxido-4-quinolinyl)oxy]ethyl]- [side 2]
Mass and charge balanced. Transport between compartments.
Compounds:
- 6H-Dipyrido[3,2-b:2',3'-e][1,4]diazepin-6-one, 11-ethyl-5,11-dihydro-5-methyl-8-[2-[(1-oxido-4-quinolinyl)oxy]ethyl]- (MNXM1508598; hmdb:HMDB0249209), C25H23N5O3, charge 0, SMILES CCN1C2=NC=C(CCOC3=CC=[N+]([O-])C4=CC=CC=C34)C=C2C(=O)N(C)C2=C1N=CC=C2

The same reaction in each source database:
- VMH BILR_355te: BILR 355 [cytosol] => BILR 355 [extracellular]
- VMH BILR_355tepp: BILR 355 [cytosol] => BILR 355 [periplasm]
- VMH BILR_355tex: BILR 355 [extracellular] => BILR 355 [periplasm]
